Organism: Escherichia coli O127:H6 (strain E2348/69 / EPEC)

Member: Glycerol-3-phosphate acyltransferase, gene plsY (E2348C_3352), UniProt B7UIW7, EC 2.3.1.15, 2.3.1.n5
  sn-glycerol 3-phosphate + an acyl-CoA = a 1-acyl-sn-glycero-3-phosphate + CoA [RHEA:15325]
  a fatty acyl-[ACP] + sn-glycerol 3-phosphate = a 1-acyl-sn-glycero-3-phosphate + holo-[ACP] [RHEA:42300]
  Location: Cell inner membrane; Multi-pass membrane protein
  Function: Catalyzes the transfer of an acyl group from acyl-ACP to glycerol-3-phosphate (G3P) to form lysophosphatidic acid (LPA). This enzyme can also utilize acyl-CoA as fatty acyl donor, but not acyl-PO(4).
  Evidence for the pathway: by sequence model

Pathway: phospholipid metabolism (lipid metabolism) in Escherichia coli O127:H6 (strain E2348/69 / EPEC).
